Reaction: 3-sulfino-L-alanine (MNXM1364516) + H(+) (MNXM1) = O2 (MNXM735438) + L-cysteine (MNXM738068)
Mass and charge balanced.
Compounds:
- 3-sulfino-L-alanine (MNXM1364516; chebi:61085), C3H6NO4S, charge -1, SMILES [NH3+][C@@H](CS(=O)[O-])C(=O)[O-]
- H(+) (MNXM1; mnx:PROTON), H, charge 1, SMILES [H+]
- O2 (MNXM735438; chebi:15379), O2, charge 0, SMILES O=O
- L-cysteine (MNXM738068; chebi:35235), C3H7NO2S, charge 0, SMILES [NH3+][C@@H](CS)C(=O)[O-]

The same reaction in each source database:
- BiGG: 3-Sulfino-L-alanine + H+ = L-Cysteine + O2 O2
- BiGG: 3-Sulfino-L-alanine + 2 H+ = L-Cysteine + O2 O2
- KEGG: L-Cysteine + Oxygen <=> 3-Sulfino-L-alanine
- MetaCyc: dioxygen + L-cysteine => H+ + 3-sulfino-L-alanine
- Rhea: L-cysteine + O2 = 3-sulfino-L-alanine + H(+)
- SABIO-RK: L-Cysteine + O2 = 3-Sulfino-L-alanine
- ModelSEED: O2 + L-Cysteine = H+ + 3-Sulfinoalanine
- VMH: O2 + L-cysteine => 2 h + 3-Sulfino-L-alanine

Names: Cysteine dioxygenase; Cysteine oxidase; L-cysteine:oxygen oxidoreductase; L-Cysteine:oxygen oxidoreductase; R00893; cysteine dioxygenase; cysteine oxidase; R_CYSDO
EC numbers: 1.13.11.20 (cysteine dioxygenase)
Source identifiers: BiGG CYSDO, BiGG CYSO, KEGG R00893, MetaCyc CYSTEINE-DIOXYGENASE-RXN, Rhea 20441, SABIO-RK 1216, ModelSEED rxn00645, ModelSEED rxn34672, VMH CYSO
MetaNetX MNXR96993
